Text mining of the figure suggests these Homo sapiens genes: HSR, MYD88, TLR4

Caption: A schematic diagram illustrating the potential targets of HSR2104 to inhibit inflammatory responses and cell migration in BV2 cells. The solid lines indicate the pathways examined in this study, and the broken lines indicate the pathways not examined. The red blocked arrows indicate the pathways inhibited by HSR2104. TLR4, Toll-like receptor 4; MyD88, myeloid differentiation factor 88; ROS, reactive oxygen species; IKK, IκB kinase; IκBα, inhibitory kappa Bα; NF-κB, nuclear factor-kappa B; iNOS, inducible nitric oxide synthase; COX2, cyclooxygenase-2; IL-6, interleukin-6; TNF-α, tumor necrosis factor-α; NO, nitric oxide.
Paper: A Novel 1,8-Naphthyridine-2-Carboxamide Derivative Attenuates Inflammatory Responses and Cell Migration in LPS-Treated BV2 Cells via the Suppression of ROS Generation and TLR4/Myd88/NF-κB Signaling Pathway. Phuong Linh Nguyen, et al. Int J Mol Sci. 2021 Mar;22(5):2527. PMC7959294, F10
Pathway figure: Schematic diagram illustrating the potential targets of HSR2104 to inhibit inflammatory responses and cell migration in BV2 cells
